RHEA:46744: hydrogencarbonate + ATP = carboxyphosphate + ADP

Left side:
- hydrogencarbonate: CHEBI:17544; formula CHO3, charge -1; SMILES O=C([O-])O
- ATP [ATP(4−)]: CHEBI:30616; formula C10H12N5O13P3, charge -4; SMILES Nc1ncnc2c1ncn2[C@@H]1O[C@H](COP(=O)([O-])OP(=O)([O-])OP(=O)([O-])[O-])[C@@H](O)[C@H]1O
Right side:
- carboxyphosphate [carboxyphosphate(2−)]: CHEBI:86994; formula CHO6P, charge -2; SMILES O=C([O-])OP(=O)([O-])O
- ADP [ADP(3−)]: CHEBI:456216; formula C10H12N5O10P2, charge -3; SMILES Nc1ncnc2c1ncn2[C@@H]1O[C@H](COP(=O)([O-])OP(=O)([O-])[O-])[C@@H](O)[C@H]1O
Reaction SMILES (left to right): O=C([O-])O.NC1=NC=NC2=C1N=CN2[C@@H]1O[C@H](COP(=O)([O-])OP(=O)([O-])OP(=O)([O-])[O-])[C@@H](O)[C@H]1O>>O=C([O-])OP(=O)([O-])O.NC1=NC=NC2=C1N=CN2[C@@H]1O[C@H](COP(=O)([O-])OP(=O)([O-])[O-])[C@@H](O)[C@H]1O
Status: approved, chemically balanced.
Cross-references: EcoCyc RXN-16909; MetaCyc RXN-16909; KEGG R10948
Comment: RHEA:46744 part of RHEA:18029 RHEA:46744 part of RHEA:18633

Literature: PMID:10387030, PMID:13563449, PMID:9914247, PMID:9818189, PMID:19754428, PMID:13790558, PMID:12130656, PMID:26151989, PMID:14213379, PMID:6249820
